Curated chemical-gene interactions, Comparative Toxicogenomics Database
Organism: Rattus norvegicus

The compound binds to protein:
- Drd2, Drd3 (PMID 10700011)

The compound results in increased expression of mRNA:
- Fos (PMID 10700011)

Interactions in context:
- the compound binds to and results in increased activity of DRD2 protein (PMID 10728880)
- the compound inhibits the reaction [Cocaine affects the activity of DRD3 protein] (PMID 15100700)
- Oxidopamine inhibits the reaction [the compound binds to DRD3 protein] (PMID 7878047)
- 7-(N,N-dipropylamino)-5,6,7,8-tetrahydronaphtho(2,3-b)dihydro-2,3-furan inhibits the reaction [the compound results in increased expression of FOS mRNA] (PMID 10700011)

Compound: 7-hydroxy-2-N,N-dipropylaminotetralin (MeSH C031349)
